SynGO synapse annotation of Vamp4
Organism: Rattus norvegicus
Type: Gene Ontology causal activity model
Rationale: The authors reported that VAMP4 is needed for Activity-dependent Bulk endocytosis (ADBE), a pathway involved in the recovery of synaptic vesicles after intense stimulation. To determine whether VAMP4 is involved in bulk endocytosis, the authors inhibited GSK3, a kinase known to be active in ADBE, and found that inhibition of ADBE greatly diminishes the proportion of nerve terminals displaying activity-dependent slow VAMP4-pHluorin downstrokes, suggesting this downstroke reflects bulk endosome acidification. It was shown that Vamp4 knockdown in neuron abolishes the TMR-dextran uptake and this can be fully recovered by expression of wild-type Vamp4, documenting that Vamp4 is involved in Activity dependent Bulk endovytosis (ADBE). Also, it was shown that interaction vamp4 to endocytosis adaptor proteins is necessary for its function in ADBE (Fig. 7) and mutation of the binding site of vamp4 to adaptor proteins decreases the ADBE (Fig.8).. Experimental description: Primary cultures of cerebellar neurons were prepared from the cerebella of 7-day-old Sprague Dawley rat pups of both sexes (Anggono et al., 2006).

Annotated activities:
1. activity of Vamp4 [cell-based assay, knockout, microscopy, pharmacological assay: PMID 26607000]
   part of: regulation of synaptic vesicle endocytosis [PMID 26607000]

Gene products: Vamp4